yukEDCB-yueB
Bacillus subtilis 168, DBTBS 4.1

Genes
Genes Synonyms Direction Genome position Function COG ID
yukE
- 3276141..3276434 COG4842S
yukD
- 3275832..3276071 COG5417S
yukC
- 3274462..3275817 COG4499S
yukB
- 3269914..3274401 COG1674D
yueB
- 3266687..3269917 COG1511S

Operon evidence: Disruption of each of the genes in the operon.
Reference: Sao-Jose C, et al. (2004)

Promoters

Binding factor Regulation Location Absolute position Binding seq.(cis-element) Experimental evidence
DegU Positive ND ND ND Kobayashi K, et al. (2010): AR HB DB GS

Terminator

No Data
